Equation: tRNA(Glu) + L-glutamate + ATP = L-glutamyl-tRNA(Glu) + AMP + diphosphate
Participants:
- tRNA(Glu): GENERIC:9663; reactive part AMP 3'-end residue (CHEBI:78442)
- L-glutamate [L-glutamate(1−)]: CHEBI:29985; formula C5H8NO4, charge -1; SMILES [NH3+][C@@H](CCC(=O)[O-])C(=O)[O-]
- ATP [ATP(4−)]: CHEBI:30616; formula C10H12N5O13P3, charge -4; SMILES Nc1ncnc2c1ncn2[C@@H]1O[C@H](COP(=O)([O-])OP(=O)([O-])OP(=O)([O-])[O-])[C@@H](O)[C@H]1O
- L-glutamyl-tRNA(Glu): GENERIC:9680; reactive part 3'-(L-glutamate)adenylyl group (CHEBI:78520)
- AMP [adenosine 5'-monophosphate(2−)]: CHEBI:456215; formula C10H12N5O7P, charge -2; SMILES Nc1ncnc2c1ncn2[C@@H]1O[C@H](COP(=O)([O-])[O-])[C@@H](O)[C@H]1O
- diphosphate [diphosphate(3−)]: CHEBI:33019; formula HO7P2, charge -3; SMILES O=P([O-])([O-])OP(=O)([O-])O
Reaction SMILES (left to right): *P(=O)([O-])OC[C@H]1O[C@@H](N2C=NC3=C(N)N=CN=C32)[C@H](O)[C@@H]1O.[NH3+][C@@H](CCC(=O)[O-])C(=O)[O-].NC1=NC=NC2=C1N=CN2[C@@H]1O[C@H](COP(=O)([O-])OP(=O)([O-])OP(=O)([O-])[O-])[C@@H](O)[C@H]1O>>*P(=O)([O-])OC[C@H]1O[C@@H](N2C=NC3=C2N=CN=C3N)[C@H](O)[C@@H]1OC(=O)[C@@H]([NH3+])CCC(=O)[O-].NC1=NC=NC2=C1N=CN2[C@@H]1O[C@H](COP(=O)([O-])[O-])[C@@H](O)[C@H]1O.O=P([O-])([O-])OP(=O)([O-])O
Status: approved, chemically balanced.
Specific form of: tRNA(Glx) + L-glutamate + ATP = L-glutamyl-tRNA(Glx) + AMP + diphosphate (RHEA:18397)

Enzymes curated in Swiss-Prot (886 proteins, 767 organisms):
- Drosophila melanogaster (Fruit fly): GluProRS (P28668; physiological direction left-to-right; experimental; PMID:1756734)
- Escherichia coli (strain K12): gltX (P04805; experimental; PMID:8218204)
- Homo sapiens (Human): EPRS1 (P07814; physiological direction left-to-right; experimental; PMID:3290852); EARS2 (Q5JPH6; physiological direction left-to-right; experimental; PMID:19805282)
- Saccharomyces cerevisiae (strain ATCC 204508 / S288c) (Baker's yeast): GUS1 (P46655; experimental; PMID:11069915); MSE1 (P48525)
- Acaryochloris marina (strain MBIC 11017): gltX (B0C8D6; by sequence model)
- Acetivibrio thermocellus (strain ATCC 27405 / DSM 1237 / JCM 9322 / NBRC 103400 / NCIMB 10682 / NRRL B-4536 / VPI 7372) (Clostridium thermocellum): gltX (A3DD54; by sequence model)
- Acholeplasma laidlawii (strain PG-8A): gltX (A9NEI5; by sequence model)
- Acidiphilium cryptum (strain JF-5): gltX1 (A5FZX8; by sequence model); gltX2 (A5G1Y4; by sequence model)
- Acidithiobacillus ferrooxidans (strain ATCC 53993 / BNL-5-31) (Leptospirillum ferrooxidans (ATCC 53993)): gltX2 (B5EL11; by sequence model); gltX1 (B5EMF9; by sequence model)
- Acidothermus cellulolyticus (strain ATCC 43068 / DSM 8971 / 11B): gltX (A0LSS7; by sequence model)
- Acidovorax sp. (strain JS42): gltX (A1W9F0; by sequence model)
- Acinetobacter baumannii (strain ACICU): gltX (B2I0L0; by sequence model)
- Acinetobacter baumannii (strain AYE): gltX (B0V8Q3; by sequence model)
- Acinetobacter baumannii (strain SDF): gltX (B0VPF6; by sequence model)
- Acinetobacter baylyi (strain ATCC 33305 / BD413 / ADP1): gltX (Q6F7C8; by sequence model)
- Actinobacillus pleuropneumoniae serotype 3 (strain JL03): gltX (B0BQK7; by sequence model)
- Actinobacillus pleuropneumoniae serotype 5b (strain L20): gltX (A3N1S5; by sequence model)
- Actinobacillus pleuropneumoniae serotype 7 (strain AP76): gltX (B3H248; by sequence model)
- Actinobacillus succinogenes (strain ATCC 55618 / DSM 22257 / CCUG 43843 / 130Z): gltX (A6VLT3; by sequence model)
- Aeromonas hydrophila subsp. hydrophila (strain ATCC 7966 / DSM 30187 / BCRC 13018 / CCUG 14551 / JCM 1027 / KCTC 2358 / NCIMB 9240 / NCTC 8049): gltX (A0KNT0; by sequence model)
- Aeromonas salmonicida (strain A449): gltX (A4SJD4; by sequence model)
- Aeropyrum pernix (strain ATCC 700893 / DSM 11879 / JCM 9820 / NBRC 100138 / K1): gltX (Q9Y9H1; by sequence model)
- Afipia carboxidovorans (strain ATCC 49405 / DSM 1227 / KCTC 32145 / OM5) (Oligotropha carboxidovorans): gltX (B6JH82; by sequence model)
- Agrobacterium fabrum (strain C58 / ATCC 33970) (Agrobacterium tumefaciens (strain C58)): gltX (Q8U7H5; by sequence model)
- Akkermansia muciniphila (strain ATCC BAA-835 / DSM 22959 / JCM 33894 / BCRC 81048 / CCUG 64013 / CIP 107961 / Muc): gltX (B2UN91; by sequence model)
- Albidiferax ferrireducens (strain ATCC BAA-621 / DSM 15236 / T118) (Rhodoferax ferrireducens): gltX (Q21V06; by sequence model)
- Alcanivorax borkumensis (strain ATCC 700651 / DSM 11573 / NCIMB 13689 / SK2): gltX (Q0VPE1; by sequence model)
- Aliarcobacter butzleri (strain RM4018) (Arcobacter butzleri): gltX1 (A8EQW9; by sequence model); gltX2 (A8EU50; by sequence model)
- Aliivibrio fischeri (strain ATCC 700601 / ES114) (Vibrio fischeri): gltX (Q5E3L4; by sequence model)
- Aliivibrio fischeri (strain MJ11) (Vibrio fischeri): gltX (B5FGU2; by sequence model)
- Aliivibrio salmonicida (strain LFI1238) (Vibrio salmonicida (strain LFI1238)): gltX (B6EJQ3; by sequence model)
- Alkalilimnicola ehrlichii (strain ATCC BAA-1101 / DSM 17681 / MLHE-1): gltX2 (Q0A7N2; by sequence model); gltX1 (Q0A936; by sequence model)
- Alkaliphilus metalliredigens (strain QYMF): gltX (A6TWK7; by sequence model)
- Alkaliphilus oremlandii (strain OhILAs) (Clostridium oremlandii (strain OhILAs)): gltX (A8MLB5; by sequence model)
- Amoebophilus asiaticus (strain 5a2): gltX (B3ERQ7; by sequence model)
- Anaeromyxobacter dehalogenans (strain 2CP-C): gltX (Q2IL38; by sequence model)
- Anaeromyxobacter sp. (strain Fw109-5): gltX (A7H9S6; by sequence model)
- Anaeromyxobacter sp. (strain K): gltX (B4UI79; by sequence model)
- Anaplasma marginale (strain St. Maries): gltX2 (Q5PAG8; by sequence model); gltX1 (Q5PBW1; by sequence model)
- Anaplasma phagocytophilum (strain HZ): gltX2 (Q2GKT8; by sequence model); gltX1 (Q2GLP6; by sequence model)
- Aquifex aeolicus (strain VF5): gltX (O67271; by sequence model)
- Arabidopsis thaliana (Mouse-ear cress): At5g26710 (O82462; curator inference); OVA3 (Q9FEA2; curator inference)
- Archaeoglobus fulgidus (strain ATCC 49558 / DSM 4304 / JCM 9628 / NBRC 100126 / VC-16): gltX (O29979; by sequence model)
- Aromatoleum aromaticum (strain DSM 19018 / LMG 30748 / EbN1) (Azoarcus sp. (strain EbN1)): gltX (Q5NY25; by sequence model)
- Arthrobacter sp. (strain FB24): gltX (A0JXY5; by sequence model)
- Aster yellows witches'-broom phytoplasma (strain AYWB): gltX (Q2NIP6; by sequence model)
- Azoarcus olearius: gltX (A1K5J1; by sequence model)
- Azobacteroides pseudotrichonymphae genomovar. CFP2: gltX (B6YQF6; by sequence model)
- Azorhizobium caulinodans (strain ATCC 43989 / DSM 5975 / JCM 20966 / LMG 6465 / NBRC 14845 / NCIMB 13405 / ORS 571): gltX (A8I819; by sequence model)
- Azospirillum brasilense: gltX (P45631; by sequence model)
- Bacillus anthracis: gltX (Q81VV3; by sequence model)
- Bacillus cereus (strain ATCC 10987 / NRS 248): gltX (Q73FB9; by sequence model)
- Bacillus cereus (strain ATCC 14579 / DSM 31 / CCUG 7414 / JCM 2152 / NBRC 15305 / NCIMB 9373 / NCTC 2599 / NRRL B-3711): gltX (Q81J61; by sequence model)
- Bacillus cereus (strain ZK / E33L): gltX (Q63HB2; by sequence model)
- Bacillus cytotoxicus (strain DSM 22905 / CIP 110041 / 391-98 / NVH 391-98): gltX (A7GJZ9; by sequence model)
- Bacillus licheniformis (strain ATCC 14580 / DSM 13 / JCM 2505 / CCUG 7422 / NBRC 12200 / NCIMB 9375 / NCTC 10341 / NRRL NRS-1264 / Gibson 46): gltX (Q65PD0; by sequence model)
- Bacillus mycoides (strain KBAB4) (Bacillus weihenstephanensis): gltX (A9VNA0; by sequence model)
- Bacillus pumilus (strain SAFR-032): gltX (A8F960; by sequence model)
- Bacillus subtilis (strain 168): gltX (P22250; by sequence model)
- Bacillus thuringiensis (strain Al Hakam): gltX (A0R8F9; by sequence model)
- Bacillus thuringiensis subsp. konkukian (strain 97-27): gltX (Q6HPT0; by sequence model)
- Bacillus velezensis (strain DSM 23117 / BGSC 10A6 / LMG 26770 / FZB42) (Bacillus amyloliquefaciens subsp. plantarum): gltX (A7Z0L4; by sequence model)
- Bacteroides fragilis (strain ATCC 25285 / DSM 2151 / CCUG 4856 / JCM 11019 / LMG 10263 / NCTC 9343 / Onslow / VPI 2553 / EN-2): gltX (Q5L883; by sequence model)
- Bacteroides fragilis (strain YCH46): gltX (Q64NI3; by sequence model)
- Bacteroides thetaiotaomicron (strain ATCC 29148 / DSM 2079 / JCM 5827 / CCUG 10774 / NCTC 10582 / VPI-5482 / E50): gltX (Q8A455; by sequence model)
- Bartonella bacilliformis (strain ATCC 35685 / KC583 / Herrer 020/F12,63): gltX1 (A1USF5; by sequence model); gltX2 (A1USG2; by sequence model)
- Bartonella henselae (strain ATCC 49882 / DSM 28221 / CCUG 30454 / Houston 1) (Rochalimaea henselae): gltX2 (Q6G3V1; by sequence model); gltX1 (Q6G3V8; by sequence model)
- Bartonella quintana (strain Toulouse) (Rochalimaea quintana): gltX2 (Q6FZN9; by sequence model); gltX1 (Q6FZP6; by sequence model)
- Bartonella tribocorum (strain DSM 28219 / CCUG 45778 / CIP 105476 / IBS 506): gltX1 (A9ISQ6; by sequence model); gltX2 (A9ISS8; by sequence model)
- Baumannia cicadellinicola subsp. Homalodisca coagulata: gltX (Q1LT18; by sequence model)
- Bdellovibrio bacteriovorus (strain ATCC 15356 / DSM 50701 / NCIMB 9529 / HD100): gltX (Q6MKR6; by sequence model)
- Beijerinckia indica subsp. indica (strain ATCC 9039 / DSM 1715 / NCIMB 8712): gltX2 (B2IGY0; by sequence model); gltX1 (B2IKL1; by sequence model)
- Bifidobacterium adolescentis (strain ATCC 15703 / DSM 20083 / NCTC 11814 / E194a): gltX (A0ZZS4; by sequence model)
- Bifidobacterium longum (strain DJO10A): gltX (B3DU87; by sequence model)
- Bifidobacterium longum (strain NCC 2705): gltX (Q8G709; by sequence model)
- Blochmanniella floridana: gltX (Q7VRU3; by sequence model)
- Blochmanniella pennsylvanica (strain BPEN): gltX (Q492G6; by sequence model)
- Bordetella avium (strain 197N): gltX (Q2KUY9; by sequence model)
- Bordetella bronchiseptica (strain ATCC BAA-588 / NCTC 13252 / RB50) (Alcaligenes bronchisepticus): gltX (Q7WFA9; by sequence model)
- Bordetella parapertussis (strain 12822 / ATCC BAA-587 / NCTC 13253): gltX (Q7W3X9; by sequence model)
- Bordetella pertussis (strain Tohama I / ATCC BAA-589 / NCTC 13251): gltX (Q7VUU5; by sequence model)
- Bordetella petrii (strain ATCC BAA-461 / DSM 12804 / CCUG 43448 / CIP 107267 / Se-1111R): gltX (A9I219; by sequence model)
- Borrelia duttonii (strain Ly): gltX (B5RLR1; by sequence model)
- Borrelia garinii subsp. bavariensis (strain ATCC BAA-2496 / DSM 23469 / PBi) (Borreliella bavariensis): gltX (Q661P7; by sequence model)
- Borrelia hermsii (strain HS1 / DAH): gltX (B2S076; by sequence model)
- Borrelia recurrentis (strain A1): gltX (B5RRI1; by sequence model)
- Borreliella afzelii (strain PKo) (Borrelia afzelii): gltX (Q0SNE1; by sequence model)
- Borreliella burgdorferi (strain ATCC 35210 / DSM 4680 / CIP 102532 / B31) (Borrelia burgdorferi): gltX (O51345; by sequence model)
- Bradyrhizobium diazoefficiens (strain JCM 10833 / BCRC 13528 / IAM 13628 / NBRC 14792 / USDA 110): gltX (Q89KR5; by sequence model)
- Bradyrhizobium sp. (strain BTAi1 / ATCC BAA-1182): gltX (A5EK39; by sequence model)
- Bradyrhizobium sp. (strain ORS 278): gltX (A4YVF1; by sequence model)
- Brucella abortus (strain 2308): gltX1 (Q2YQ56; by sequence model); gltX2 (Q2YRQ9; by sequence model)
- Brucella abortus (strain S19): gltX1 (B2S5M8; by sequence model); gltX2 (B2S5Z7; by sequence model)
- Brucella abortus biovar 1 (strain 9-941): gltX2 (Q57CZ2; by sequence model); gltX1 (Q57DB3; by sequence model)
- Brucella anthropi (strain ATCC 49188 / DSM 6882 / CCUG 24695 / JCM 21032 / LMG 3331 / NBRC 15819 / NCTC 12168 / Alc 37) (Ochrobactrum anthropi): gltX1 (A6X0K5; by sequence model); gltX2 (A6X0R0; by sequence model)
- Brucella canis (strain ATCC 23365 / NCTC 10854 / RM-666): gltX2 (A9M5G0; by sequence model); gltX1 (A9MB31; by sequence model)
- Brucella melitensis biotype 1 (strain ATCC 23456 / CCUG 17765 / NCTC 10094 / 16M): gltX2 (Q8YH36; by sequence model); gltX1 (Q8YHG4; by sequence model)
- Brucella ovis (strain ATCC 25840 / 63/290 / NCTC 10512): gltX1 (A5VQF9; by sequence model); gltX2 (A5VQR9; by sequence model)
- Brucella suis (strain ATCC 23445 / NCTC 10510): gltX1 (B0CGG7; by sequence model); gltX2 (B0CGU5; by sequence model)
- Brucella suis biovar 1 (strain 1330): gltX2 (Q8G0E8; by sequence model); gltX1 (Q8G0S1; by sequence model)
- Buchnera aphidicola subsp. Acyrthosiphon pisum (strain APS) (Acyrthosiphon pisum symbiotic bacterium): gltX (P57173; by sequence model)
- Buchnera aphidicola subsp. Baizongia pistaciae (strain Bp): gltX (P59423; by sequence model)
- Buchnera aphidicola subsp. Cinara cedri (strain Cc): gltX (Q058C8; by sequence model)
- Buchnera aphidicola subsp. Schizaphis graminum (strain Sg): gltX (Q8KA47; by sequence model)
- Burkholderia ambifaria (strain ATCC BAA-244 / DSM 16087 / CCUG 44356 / LMG 19182 / AMMD) (Burkholderia cepacia (strain AMMD)): gltX (Q0BDX9; by sequence model)
- Burkholderia ambifaria (strain MC40-6): gltX (B1YSK3; by sequence model)
- Burkholderia cenocepacia (strain ATCC BAA-245 / DSM 16553 / LMG 16656 / NCTC 13227 / J2315 / CF5610) (Burkholderia cepacia (strain J2315)): gltX (B4ECR7; by sequence model)
- Burkholderia cenocepacia (strain HI2424): gltX (A0K8I0; by sequence model)
- Burkholderia lata (strain ATCC 17760 / DSM 23089 / LMG 22485 / NCIMB 9086 / R18194 / 383): gltX (Q39F07; by sequence model)
- Burkholderia mallei (strain ATCC 23344): gltX (Q62J82; by sequence model)
- Burkholderia mallei (strain NCTC 10229): gltX (A2SB31; by sequence model)
- Burkholderia mallei (strain NCTC 10247): gltX (A3MKY8; by sequence model)
- Burkholderia mallei (strain SAVP1): gltX (A1V5B3; by sequence model)
- Burkholderia multivorans (strain ATCC 17616 / 249): gltX (A9AHQ3; by sequence model)
- Burkholderia orbicola (strain AU 1054): gltX (Q1BHL9; by sequence model)
- Burkholderia orbicola (strain MC0-3): gltX (B1JUI6; by sequence model)
- Burkholderia pseudomallei (strain 1106a): gltX (A3NWS4; by sequence model)
- Burkholderia pseudomallei (strain 1710b): gltX (Q3JQY8; by sequence model)
- Burkholderia pseudomallei (strain 668): gltX (A3NAZ3; by sequence model)
- Burkholderia pseudomallei (strain K96243): gltX (Q63SX4; by sequence model)
- Burkholderia thailandensis (strain ATCC 700388 / DSM 13276 / CCUG 48851 / CIP 106301 / E264): gltX (Q2SX36; by sequence model)
- Burkholderia vietnamiensis (strain G4 / LMG 22486) (Burkholderia cepacia (strain R1808)): gltX (A4JFB2; by sequence model)
- Caldanaerobacter subterraneus subsp. tengcongensis (strain DSM 15242 / JCM 11007 / NBRC 100824 / MB4) (Thermoanaerobacter tengcongensis): gltX2 (Q8R7T1; by sequence model); gltX1 (Q8RB93; by sequence model)
- Caldicellulosiruptor saccharolyticus (strain ATCC 43494 / DSM 8903 / Tp8T 6331): gltX1 (A4XHE0; by sequence model); gltX2 (A4XLI3; by sequence model)
- Caldivirga maquilingensis (strain ATCC 700844 / DSM 13496 / JCM 10307 / IC-167): gltX (A8M9D7; by sequence model)
- Campylobacter concisus (strain 13826): gltX1 (A7ZCB6; by sequence model); gltX2 (A7ZFB9; by sequence model)
- Campylobacter curvus (strain 525.92): gltX1 (A7GXI1; by sequence model); gltX2 (A7H0G1; by sequence model)
- Campylobacter fetus subsp. fetus (strain 82-40): gltX1 (A0RM82; by sequence model); gltX2 (A0RR62; by sequence model)
- Campylobacter hominis (strain ATCC BAA-381 / DSM 21671 / CCUG 45161 / LMG 19568 / NCTC 13146 / CH001A): gltX1 (A7HZN3; by sequence model); gltX2 (A7I338; by sequence model)
- Campylobacter jejuni (strain RM1221): gltX2 (Q5HTB9; by sequence model); gltX1 (Q5HUV1; by sequence model)
- Campylobacter jejuni subsp. doylei (strain ATCC BAA-1458 / RM4099 / 269.97): gltX1 (A7H295; by sequence model); gltX2 (A7H3M3; by sequence model)
- Campylobacter jejuni subsp. jejuni serotype O:2 (strain ATCC 700819 / NCTC 11168): gltX2 (O52914; by sequence model); gltX1 (Q9PP78; by sequence model)
- Campylobacter jejuni subsp. jejuni serotype O:23/36 (strain 81-176): gltX1 (A1VZI8; by sequence model); gltX2 (A1W0S2; by sequence model)
- Campylobacter jejuni subsp. jejuni serotype O:6 (strain 81116 / NCTC 11828): gltX1 (A8FLQ4; by sequence model); gltX2 (A8FMZ3; by sequence model)
- Carboxydothermus hydrogenoformans (strain ATCC BAA-161 / DSM 6008 / Z-2901): gltX (Q3A9N9; by sequence model)
- Caulobacter sp. (strain K31): gltX (B0SZ02; by sequence model)
- Caulobacter vibrioides (strain ATCC 19089 / CIP 103742 / CB 15) (Caulobacter crescentus): gltX (Q9A721; by sequence model)
- Cellvibrio japonicus (strain Ueda107) (Pseudomonas fluorescens subsp. cellulosa): gltX (B3PD15; by sequence model)
- Cenarchaeum symbiosum (strain A): gltX (A0RY20; by sequence model)
- Cereibacter sphaeroides (strain ATCC 17023 / DSM 158 / JCM 6121 / CCUG 31486 / LMG 2827 / NBRC 12203 / NCIMB 8253 / ATH 2.4.1.) (Rhodobacter sphaeroides): gltX2 (Q3IZQ8; by sequence model); gltX1 (Q9ZFA3; by sequence model)
- Cereibacter sphaeroides (strain ATCC 17025 / ATH 2.4.3) (Rhodobacter sphaeroides): gltX1 (A4WPH4; by sequence model); gltX2 (A4WX62; by sequence model)
- Cereibacter sphaeroides (strain ATCC 17029 / ATH 2.4.9) (Rhodobacter sphaeroides): gltX1 (A3PHK2; by sequence model); gltX2 (A3PMJ1; by sequence model)
- Chelativorans sp. (strain BNC1): gltX2 (Q11HT5; by sequence model); gltX1 (Q11I44; by sequence model)
- Chlamydia abortus (strain DSM 27085 / S26/3) (Chlamydophila abortus): gltX (Q5L6T4; by sequence model)
- Chlamydia caviae (strain ATCC VR-813 / DSM 19441 / 03DC25 / GPIC) (Chlamydophila caviae): gltX (P59690; by sequence model)
- Chlamydia felis (strain Fe/C-56) (Chlamydophila felis): gltX (Q253E2; by sequence model)
- Chlamydia muridarum (strain MoPn / Nigg): gltX (Q9PJU7; by sequence model)
- Chlamydia pneumoniae (Chlamydophila pneumoniae): gltX (Q9Z7Z3; by sequence model)
- Chlamydia trachomatis serovar A (strain ATCC VR-571B / DSM 19440 / HAR-13): gltX (Q3KLQ4; by sequence model)
- Chlamydia trachomatis serovar D (strain ATCC VR-885 / DSM 19411 / UW-3/Cx): gltX (O84451; by sequence model)
- Chlamydia trachomatis serovar L2 (strain ATCC VR-902B / DSM 19102 / 434/Bu): gltX (B0B818; by sequence model)
- Chlamydia trachomatis serovar L2b (strain UCH-1/proctitis): gltX (B0BC83; by sequence model)
- Chlamydophila psittaci (strain ATCC VR-125 / 6BC) (Chlamydia psittaci): gltX (P59691; by sequence model)
- Chlorobaculum parvum (strain DSM 263 / NCIMB 8327) (Chlorobium vibrioforme subsp. thiosulfatophilum): gltX (B3QQC6; by sequence model)
- Chlorobaculum tepidum (strain ATCC 49652 / DSM 12025 / NBRC 103806 / TLS) (Chlorobium tepidum): gltX (Q9F724; by sequence model)
- Chlorobium chlorochromatii (strain CaD3): gltX (Q3ATL0; by sequence model)
- Chlorobium limicola (strain DSM 245 / NBRC 103803 / 6330): gltX (B3EFG9; by sequence model)
- Chlorobium luteolum (strain DSM 273 / BCRC 81028 / 2530) (Pelodictyon luteolum): gltX (Q3B256; by sequence model)
- Chlorobium phaeobacteroides (strain BS1): gltX (B3EMG1; by sequence model)
- Chlorobium phaeobacteroides (strain DSM 266 / SMG 266 / 2430): gltX (A1BDK8; by sequence model)
- Chlorobium phaeovibrioides (strain DSM 265 / 1930) (Prosthecochloris vibrioformis (strain DSM 265)): gltX (A4SGA5; by sequence model)
- Chloroflexus aurantiacus (strain ATCC 29366 / DSM 635 / J-10-fl): gltX (A9WAX3; by sequence model)
- Chloroherpeton thalassium (strain ATCC 35110 / GB-78): gltX (B3QYR1; by sequence model)
- Christiangramia forsetii (strain DSM 17595 / CGMCC 1.15422 / KT0803) (Gramella forsetii): gltX (A0M6K0; by sequence model)
- Chromobacterium violaceum (strain ATCC 12472 / DSM 30191 / JCM 1249 / CCUG 213 / NBRC 12614 / NCIMB 9131 / NCTC 9757 / MK): gltX (Q7NWP4; by sequence model)
- Chromohalobacter israelensis (strain ATCC BAA-138 / DSM 3043 / CIP 106854 / NCIMB 13768 / 1H11) (Chromohalobacter salexigens): gltX (Q1QY92; by sequence model)
- Citrifermentans bemidjiense (strain ATCC BAA-1014 / DSM 16622 / JCM 12645 / Bem) (Geobacter bemidjiensis): gltX (B5EEE6; by sequence model)
- Citrobacter koseri (strain ATCC BAA-895 / CDC 4225-83 / SGSC4696): gltX (A8ADJ2; by sequence model)
- Clavibacter michiganensis subsp. michiganensis (strain NCPPB 382): gltX (A5CPZ8; by sequence model)
- Clavibacter sepedonicus (Clavibacter michiganensis subsp. sepedonicus): gltX (B0RIP8; by sequence model)
- Clostridioides difficile (strain 630) (Peptoclostridium difficile): gltX (Q18CD6; by sequence model)
- Clostridium acetobutylicum (strain ATCC 824 / DSM 792 / JCM 1419 / IAM 19013 / LMG 5710 / NBRC 13948 / NRRL B-527 / VKM B-1787 / 2291 / W): gltX (Q97KC9; by sequence model)
- Clostridium beijerinckii (strain ATCC 51743 / NCIMB 8052) (Clostridium acetobutylicum): gltX (A6LTC5; by sequence model)
- Clostridium botulinum (strain ATCC 19397 / Type A): gltX (A7FSY9; by sequence model)
- Clostridium botulinum (strain Alaska E43 / Type E3): gltX (B2V5H4; by sequence model)
- Clostridium botulinum (strain Eklund 17B / Type B): gltX (B2TND7; by sequence model)
- Clostridium botulinum (strain Hall / ATCC 3502 / NCTC 13319 / Type A): gltX (A5I0T6; by sequence model)
- Clostridium botulinum (strain Langeland / NCTC 10281 / Type F): gltX (A7GCD9; by sequence model)
- Clostridium botulinum (strain Loch Maree / Type A3): gltX (B1KYV1; by sequence model)
- Clostridium botulinum (strain Okra / Type B1): gltX (B1IIG7; by sequence model)
- Clostridium kluyveri (strain ATCC 8527 / DSM 555 / NBRC 12016 / NCIMB 10680 / K1): gltX (A5N867; by sequence model)
- Clostridium novyi (strain NT): gltX (A0PZ93; by sequence model)
- Clostridium perfringens (strain 13 / Type A): gltX (Q8XLP3; by sequence model)
- Clostridium perfringens (strain ATCC 13124 / DSM 756 / JCM 1290 / NCIMB 6125 / NCTC 8237 / Type A): gltX (Q0TRN9; by sequence model)
- Clostridium perfringens (strain SM101 / Type A): gltX (Q0SU18; by sequence model)
- Clostridium tetani (strain Massachusetts / E88): gltX (Q896M5; by sequence model)
- Colwellia psychrerythraea (strain 34H / ATCC BAA-681) (Vibrio psychroerythus): gltX (Q47Z58; by sequence model)
- Coprothermobacter proteolyticus (strain ATCC 35245 / DSM 5265 / OCM 4 / BT): gltX (B5Y7R0; by sequence model)
- Corynebacterium diphtheriae (strain ATCC 700971 / NCTC 13129 / Biotype gravis): gltX (Q6NHM1; by sequence model)
- Corynebacterium efficiens (strain DSM 44549 / YS-314 / AJ 12310 / JCM 11189 / NBRC 100395): gltX (Q8FPU9; by sequence model)
- Corynebacterium glutamicum (strain ATCC 13032 / DSM 20300 / JCM 1318 / BCRC 11384 / CCUG 27702 / LMG 3730 / NBRC 12168 / NCIMB 10025 / NRRL B-2784 / 534): gltX (Q8NQX9; by sequence model)
- Corynebacterium glutamicum (strain R): gltX (A4QDQ6; by sequence model)
- Corynebacterium jeikeium (strain K411): gltX (Q4JUQ7; by sequence model)
- Corynebacterium urealyticum (strain ATCC 43042 / DSM 7109): gltX (B1VG41; by sequence model)
- Coxiella burnetii (strain CbuG_Q212) (Coxiella burnetii (strain Q212)): gltX1 (B6IZ09; by sequence model); gltX2 (B6J2J3; by sequence model)
- Coxiella burnetii (strain CbuK_Q154) (Coxiella burnetii (strain Q154)): gltX2 (B6J4I8; by sequence model); gltX1 (B6J5A0; by sequence model)
- Coxiella burnetii (strain Dugway 5J108-111): gltX1 (A9KBJ3; by sequence model); gltX2 (A9KD63; by sequence model)
- Coxiella burnetii (strain RSA 331 / Henzerling II): gltX2 (A9N925; by sequence model); gltX1 (A9NAJ6; by sequence model)
- Coxiella burnetii (strain RSA 493 / Nine Mile phase I): gltX2 (Q83BL6; by sequence model); gltX1 (Q83EV3; by sequence model)
- Cricetulus griseus (Chinese hamster) (Cricetulus barabensis griseus): EPRS1 (Q7SIA2; physiological direction left-to-right; by similarity)
- Crocosphaera subtropica (strain ATCC 51142 / BH68) (Cyanothece sp. (strain ATCC 51142)): gltX (B1WYU1; by sequence model)
- Cronobacter sakazakii (strain ATCC BAA-894) (Enterobacter sakazakii): gltX (A7MKV5; by sequence model)
- Cupriavidus metallidurans (strain ATCC 43123 / DSM 2839 / NBRC 102507 / CH34) (Ralstonia metallidurans): gltX (Q1LLF7; by sequence model)
- Cupriavidus necator (strain ATCC 17699 / DSM 428 / KCTC 22496 / NCIMB 10442 / H16 / Stanier 337) (Ralstonia eutropha): gltX (Q0K926; by sequence model)
- Cupriavidus pinatubonensis (strain JMP 134 / LMG 1197) (Cupriavidus necator (strain JMP 134)): gltX (Q46ZE6; by sequence model)
- Cupriavidus taiwanensis (strain DSM 17343 / BCRC 17206 / CCUG 44338 / CIP 107171 / LMG 19424 / R1) (Ralstonia taiwanensis (strain LMG 19424)): gltX (B3R1N9; by sequence model)
- Cutibacterium acnes (strain DSM 16379 / KPA171202) (Propionibacterium acnes): gltX (Q6A6M1; by sequence model)
- Cytophaga hutchinsonii (strain ATCC 33406 / DSM 1761 / CIP 103989 / NBRC 15051 / NCIMB 9469 / D465): gltX (Q11PQ4; by sequence model)
- Danio rerio (Zebrafish) (Brachydanio rerio): ears2 (Q0P499; physiological direction left-to-right; by similarity)
- Dechloromonas aromatica (strain RCB): gltX (Q47GG0; by sequence model)
- Dehalococcoides mccartyi (strain ATCC BAA-2100 / JCM 16839 / KCTC 5957 / BAV1): gltX (A5FPX2; by sequence model)
- Dehalococcoides mccartyi (strain ATCC BAA-2266 / KCTC 15142 / 195) (Dehalococcoides ethenogenes (strain 195)): gltX (Q3Z6S3; by sequence model)
- Dehalococcoides mccartyi (strain CBDB1): gltX (Q3ZYP4; by sequence model)
- Deinococcus geothermalis (strain DSM 11300 / CIP 105573 / AG-3a): gltX (Q1IY50; by sequence model)
- Deinococcus radiodurans (strain ATCC 13939 / DSM 20539 / JCM 16871 / CCUG 27074 / LMG 4051 / NBRC 15346 / NCIMB 9279 / VKM B-1422 / R1): gltX (Q9RX30; by sequence model)
- Delftia acidovorans (strain DSM 14801 / SPH-1): gltX (A9BM51; by sequence model)
- Desulfitobacterium hafniense (strain Y51): gltX (Q250Q8; by sequence model)
- Desulforamulus reducens (strain ATCC BAA-1160 / DSM 100696 / MI-1) (Desulfotomaculum reducens): gltX (A4J0Y7; by sequence model)
- Desulforudis audaxviator (strain MP104C): gltX (B1I4Z1; by sequence model)
- Desulfosudis oleivorans (strain DSM 6200 / JCM 39069 / Hxd3) (Desulfococcus oleovorans): gltX (A8ZWA3; by sequence model)
- Desulfotalea psychrophila (strain LSv54 / DSM 12343): gltX (Q6AJL4; by sequence model)
- Dichelobacter nodosus (strain VCS1703A): gltX (A5EV06; by sequence model)
- Dictyoglomus thermophilum (strain ATCC 35947 / DSM 3960 / H-6-12): gltX (B5YEP5; by sequence model)
- Dictyostelium discoideum (Social amoeba): gluS (Q54KB8)
- Dinoroseobacter shibae (strain DSM 16493 / NCIMB 14021 / DFL 12): gltX2 (A8LIP0; by sequence model); gltX1 (A8LMK2; by sequence model)
- Ectopseudomonas mendocina (strain ymp) (Pseudomonas mendocina): gltX (A4XVX2; by sequence model)
- Ehrlichia canis (strain Jake): gltX2 (Q3YR29; by sequence model); gltX1 (Q3YS31; by sequence model)
- Ehrlichia chaffeensis (strain ATCC CRL-10679 / Arkansas): gltX2 (Q2GGL8; by sequence model); gltX1 (Q2GHQ1; by sequence model)
- Ehrlichia ruminantium (strain Gardel): gltX1 (Q5FGB6; by sequence model); gltX2 (Q5FGW4; by sequence model)
- Ehrlichia ruminantium (strain Welgevonden): gltX1 (Q5HAC1; by sequence model); gltX2 (Q5HB98; by sequence model)
- Ehrlichia sennetsu (strain ATCC VR-367 / Miyayama) (Neorickettsia sennetsu): gltX2 (Q2GD33; by sequence model); gltX1 (Q2GDP4; by sequence model)
- Elusimicrobium minutum (strain Pei191): gltX (B2KAV3; by sequence model)
- Encephalitozoon cuniculi (strain GB-M1) (Microsporidian parasite): ECU02_1210 (Q8SSE4)
- Endomicrobium trichonymphae: gltX (B1H0J3; by sequence model)
- Enterobacter sp. (strain 638): gltX (A4WD15; by sequence model)
- Enterococcus faecalis (strain ATCC 700802 / V583): gltX (Q839V7; by sequence model)
- Enterocytozoon bieneusi (strain H348) (Microsporidian parasite): EBI_22577 (A9CSZ1)
- Erwinia tasmaniensis (strain DSM 17950 / CFBP 7177 / CIP 109463 / NCPPB 4357 / Et1/99): gltX (B2VDY5; by sequence model)
- Erythrobacter litoralis (strain HTCC2594): gltX2 (Q2N5Q3; by sequence model); gltX1 (Q2NA91; by sequence model)
- Escherichia coli (strain ATCC 8739 / DSM 1576 / NBRC 3972 / NCIMB 8545 / WDCM 00012 / Crooks): gltX (B1IX65; by sequence model)
- Escherichia coli (strain K12 / DH10B): gltX (B1X9R9; by sequence model)
- Escherichia coli (strain SE11): gltX (B6I6U7; by sequence model)
- Escherichia coli (strain SMS-3-5 / SECEC): gltX (B1LMJ5; by sequence model)
- Escherichia coli (strain UTI89 / UPEC): gltX (Q1R8W9; by sequence model)
- Escherichia coli O139:H28 (strain E24377A / ETEC): gltX (A7ZPK7; by sequence model)
- Escherichia coli O157:H7: gltX (Q8XBN2; by sequence model)
- Escherichia coli O157:H7 (strain EC4115 / EHEC): gltX (B5YZV2; by sequence model)

Enzyme classification: EC 6.1.1.17, glutamate--tRNA ligase
Gene Ontology function: GO:0004818 glutamate-tRNA ligase activity
Cross-references: EcoCyc GLURS-RXN; MetaCyc GLURS-RXN; KEGG R05578
Rhea entry RHEA:23540. (part 1 of 3)
